Cytochrome b-c1 complex subunit 8 (QCR8, YJL166W, UniProt P08525); also called Complex III subunit 8, Complex III subunit VII, Ubiquinol-cytochrome c reductase complex 11 kDa protein, Ubiquinol-cytochrome c reductase complex ubiquinone-binding protein QP-C

Organism: Saccharomyces cerevisiae S288C
Location: Mitochondrion inner membrane
General function: Involved in ubiquinol-cytochrome-c reductase activity
Specific function: Component of the ubiquinol-cytochrome c reductase complex (complex III or cytochrome b-c1 complex), which is part of the mitochondrial respiratory chain that generates an electrochemical potential coupled to ATP synthesis. The complex couples electron transfer from ubiquinol to cytochrome c. QCR8, together with cytochrome b, binds to ubiquinone

Gene Ontology
Function: transmembrane transporter activity; substrate-specific transmembrane transporter activity; ion transmembrane transporter activity; cation transmembrane transporter activity; inorganic cation transmembrane transporter activity; monovalent inorganic cation transmembrane transporter activity; hydrogen ion transmembrane transporter activity; ubiquinol-cytochrome-c reductase activity; transporter activity

References
PMID 3036507, PMID 8394810, PMID 8641269, PMID 17322287, PMID 14562106, PMID 10873857, PMID 11880631